Module: Kedarcidin 2-aza-3-chloro-beta-tyrosine moiety biosynthesis, azatyrosine => 2-aza-3-chloro-beta-tyrosyl-PCP
KEGG module M00832
Type: Pathway module

## Reaction steps
Step 1: Azatyrosine => (R)-2-Aza-beta-tyrosine. Azatyrosine <=> (R)-2-Aza-beta-tyrosine (R11391, EC 5.4.3.-); catalysed by MIO-dependent 2-aza-L-tyrosine aminomutase (kedY4, K21227).
Step 2: (R)-2-Aza-beta-tyrosine => (R)-2-Aza-beta-tyrosyl-[pcp]. ATP + (R)-2-Aza-beta-tyrosine + Peptidyl-carrier protein <=> AMP + Diphosphate + (R)-2-Aza-beta-tyrosyl-[pcp] (R11392, EC 6.2.1.-); catalysed by (R)-2-aza-beta-tyrosine adenylation enzyme (kedY1, K21228).
Step 3: (R)-2-Aza-beta-tyrosyl-[pcp] => (R)-2-Aza-3-chloro-beta-tyrosyl-[pcp]. (R)-2-Aza-beta-tyrosyl-[pcp] + FADH2 + Cl- + Oxygen + H+ <=> (R)-2-Aza-3-chloro-beta-tyrosyl-[pcp] + FAD + 2 H2O (R11393, EC 1.14.19.-); catalysed by FAD-dependent halogenase (cepH, sgcC3, K16431), flavin reductase (sgcE6, mdpE6, K21185).

## Required orthologs, block by block
Step 1: peptidyl carrier protein (sgcC2, mdpC2, K21183)
Step 2: MIO-dependent 2-aza-L-tyrosine aminomutase (kedY4, K21227)
Step 3: (R)-2-aza-beta-tyrosine adenylation enzyme (kedY1, K21228)
Step 4: FAD-dependent halogenase (cepH, sgcC3, K16431)
Step 5: flavin reductase (sgcE6, mdpE6, K21185)

## Logical definition
K21183 K21227 K21228 K16431 K21185

## Pathways
  Biosynthesis of enediyne antibiotics (map01059)
  Metabolic pathways (map01100)
  Biosynthesis of secondary metabolites (map01110)
